Reaction: H2O + N-Acetyl-3,4,-dihydroxy-L-phenylalanine methyl ester <-> Methanol + N-Acetyl-3,4,-dihydroxy-L-phenylalanine (SABIO-RK)
MetaNetX Reaction: MNXR132257

Bacillus amyloliquefaciens: subtilisin (EC 3.4.21.62), apr (P00782). Source: Kinetic specificities of BPN' and Carlsberg subtilisins. Mapping the aromatic binding site (PMID 102640).
  - H2O + N-Acetyl-3,4,-dihydroxy-L-phenylalanine methyl ester => Methanol + N-Acetyl-3,4,-dihydroxy-L-phenylalanine; rate law Michaelis-Menten; pH 7.8, 25 °C; Km(N-Acetyl-3,4,-dihydroxy-L-phenylalanine methyl ester) 0.0056 ± 0.0001 M, kcat 80.2 ± 0.6 s^-1, kcat/Km(N-Acetyl-3,4,-dihydroxy-L-phenylalanine methyl ester) 1.4e+04 ± 200 M^-1 s^-1
  - H2O + N-Acetyl-3,4,-dihydroxy-L-phenylalanine methyl ester => N-Acetyl-3,4,-dihydroxy-L-phenylalanine + Methanol; rate law Michaelis-Menten; pH 6.5, 25 °C; kcat/Km(N-Acetyl-3,4,-dihydroxy-L-phenylalanine methyl ester) 2000 ± 60 M^-1 s^-1, Km(N-Acetyl-3,4,-dihydroxy-L-phenylalanine methyl ester) 0.0041 ± 0.0001 M, kcat 8.4 ± 0.1 s^-1
Bacillus licheniformis: subtilisin (EC 3.4.21.62).
  - N-Acetyl-3,4,-dihydroxy-L-phenylalanine methyl ester + H2O => N-Acetyl-3,4,-dihydroxy-L-phenylalanine + Methanol; rate law Michaelis-Menten; pH 6.5, 25 °C; Km(N-Acetyl-3,4,-dihydroxy-L-phenylalanine methyl ester) 0.0087 ± 0.0004 M, kcat/Km(N-Acetyl-3,4,-dihydroxy-L-phenylalanine methyl ester) 3100 ± 200 M^-1 s^-1, kcat 27 ± 1 s^-1
Bacillus licheniformis: subtilisin (EC 3.4.21.62), subC (P00780). Source: Kinetic specificities of BPN' and Carlsberg subtilisins. Mapping the aromatic binding site (PMID 102640).
  - H2O + N-Acetyl-3,4,-dihydroxy-L-phenylalanine methyl ester => N-Acetyl-3,4,-dihydroxy-L-phenylalanine + Methanol; rate law Michaelis-Menten; pH 7.8, 25 °C; Km(N-Acetyl-3,4,-dihydroxy-L-phenylalanine methyl ester) 0.014 ± 0.0007 M, kcat 370 ± 17 s^-1, kcat/Km(N-Acetyl-3,4,-dihydroxy-L-phenylalanine methyl ester) 2.6e+04 ± 1800 M^-1 s^-1